dehydroscoulerine (cpd23109) in ModelSEED biochemistry

formula C19H17NO4, charge 0, mass 323.0; SMILES COc1cc2c(cc1O)-c1cc3ccc(OC)c(=O)c-3cn1CC2; InChIKey DRAPVRZDBZHUPL-UHFFFAOYSA-N

MetaCyc CPD-11852

Formed in:
- FAD + (S)-Scoulerine <=> 2 H+ + FADH2 + dehydroscoulerine (rxn21195, EC 1.21.3.-)
- 2 O2 + (S)-Scoulerine => 2 H2O2 + dehydroscoulerine (rxn43634, EC 1.21.3.-)